A KEGG ortholog group

Functional classification
* KEGG Orthology (KO) > Brite Hierarchies > Viral protein families > Viral proteins
* Viral proteins > dsDNA viruses > Asfivirus

This ortholog is Asfivirus DNA-directed RNA polymerase RPB3-11.
KEGG ortholog K26377
Symbol: H359L

References
* Yanez RJ et al. Analysis of the complete nucleotide sequence of African swine fever virus. Virology 208:249-78 (1995) PMID:11831707
